MNXR191248: indan-1-ol:NADP+ 1-oxidoreductase

Reaction: indan-1-one (MNXM1480) + H(+) (MNXM1) + NADPH (MNXM738702) = indan-1-ol (MNXM2530) + NADP(+) (MNXM5)
Mass and charge balanced.
Compounds:
- indan-1-one (MNXM1480; chebi:17404), C9H8O, charge 0, SMILES O=C1CCC2=CC=CC=C12
- H(+) (MNXM1; mnx:PROTON), H, charge 1, SMILES [H+]
- NADPH (MNXM738702; chebi:57783), C21H26N7O17P3, charge -4, SMILES NC(=O)C1=CN([C@@H]2O[C@H](COP(=O)([O-])OP(=O)([O-])OC[C@H]3O[C@@H](N4C=NC5=C4N=CN=C5N)[C@H](OP(=O)([O-])[O-])[C@@H]3O)[C@@H](O)[C@H]2O)C=CC1
- indan-1-ol (MNXM2530; chebi:16697), C9H10O, charge 0, SMILES OC1CCC2=C1C=CC=C2
- NADP(+) (MNXM5; chebi:58349), C21H25N7O17P3, charge -3, SMILES NC(=O)C1=CC=C[N+]([C@@H]2O[C@H](COP(=O)([O-])OP(=O)([O-])OC[C@H]3O[C@@H](N4C=NC5=C4N=CN=C5N)[C@H](OP(=O)([O-])[O-])[C@@H]3O)[C@@H](O)[C@H]2O)=C1
EC numbers: 1.1.1; 1.1.1.112 (indanol dehydrogenase); 1.1.1.184 (carbonyl reductase (NADPH)); 1.1.1.213 (3alpha-hydroxysteroid dehydrogenase (Re-specific)); 1.1.1.50 (3alpha-hydroxysteroid 3-dehydrogenase (Si-specific))

The same reaction in each source database:
- KEGG R03583 (indan-1-ol:NADP+ 1-oxidoreductase): Indan-1-ol + NADP+ <=> Indanone + NADPH + H+
- SABIO-RK 3366: NADP+ + Indan-1-ol = H+ + NADPH + Indanone
- ModelSEED rxn02559 (Indan-1-ol:NADP+ 1-oxidoreductase; R03583; indan-1-ol:NAD(P)+ 1-oxidoreductase; indanol dehydrogenase): NADP + Indan-1-ol = NADPH + H+ + Indanone
